Organism: Homo sapiens

Complexes listed under this subunit:
1. [this subunit] x8 [PDB; PDB:7zmk, PDB:8un7]

Subunit: MFAP4